Organism: Plasmodium falciparum 3D7
Source: Malaria Parasite Metabolic Pathways (MPMP)

Proteins in the map:
- H2A: PF3D7_0617800 (histone H2A)
- H2A.Z: PF3D7_0320900
- H2B: PF3D7_0714000 (histone H2B variant); PF3D7_1105100 (histone H2B)
- H2Bv: PF3D7_0714000 (histone H2B variant)
- H3: PF3D7_0610400 (histone H3)
- H3.3: PF3D7_0617900 (histone H3 variant)
- H3Cen: PF3D7_1333700 (histone H3-like centromeric protein CSE4)
- H4: PF3D7_1105000 (histone H4)

Pathway name: Histone post-translational modifications landscape

Category: Genetic Information Processing > Histones and their modifications
